Type: protein
Organism: Homo sapiens

Targets:
- [this protein] up-regulates the activity of PI4KB (indirect). PMID 21104311
- [this protein] down-regulates the activity of DRD2 by binding. PMID 12351722
- [this protein] down-regulates the activity of GRK2 by binding. PMID 12351722

Regulator: NCS1
Identifier: P62166
Protein name: Neuronal calcium sensor 1